An enzyme

## Reaction
- a (3R)-3-hydroxyacyl-[acyl-carrier protein] + NAD+ = a 3-oxoacyl-[acyl-carrier protein] + NADH + H+

## Reactions in KEGG
- (3R)-3-Hydroxyacyl-[acyl-carrier protein] + NAD+ <=> 3-Oxoacyl-[acyl-carrier protein] + NADH + H+ (R02766)

## Substrates
- (3R)-3-hydroxyacyl-[acyl-carrier protein]; NAD+

## Products
- 3-oxoacyl-[acyl-carrier protein]; NADH; H+

This enzyme is 3-oxoacyl-[acyl-carrier-protein] reductase (NADH).
EC 1.1.1.212
Class: Oxidoreductases > Acting on the CH-OH group of donors > With NAD+ or NADP+ as acceptor
Systematic name: (3R)-3-hydroxyacyl-[acyl-carrier protein]:NAD+ oxidoreductase
Also called: 3-oxoacyl-[acyl carrier protein] (reduced nicotinamide adenine dinucleotide) reductase; 3-oxoacyl-[acyl-carrier-protein] reductase (NADH); (3R)-3-hydroxyacyl-[acyl-carrier-protein]:NAD+ oxidoreductase

## Comment
- Forms part of the fatty acid synthase system in plants. Can be separated from EC 1.1.1.100, 3-oxoacyl-[acyl-carrier-protein] reductase.

## History
- EC 1.1.1.212 created 1986

## References
- Caughey I and Kekwick RG. The characteristics of some components of the fatty acid synthetase system in the plastids from the mesocarp of avocado (Persea americana) fruit. Eur J Biochem 123:553-61 (1982) PMID:7075600
